Pathway: glycerophospholipid metabolism
Organism: Pseudomonas fluorescens (strain ATCC BAA-477 / NRRL B-23932 / Pf-5)

Class: Membrane lipid metabolism

Member: Glycerol-3-phosphate dehydrogenase [NAD(P)+], gene gpsA (PFL_1741), UniProt Q4KFW6, EC 1.1.1.94
  dihydroxyacetone phosphate + NADH + H(+) => sn-glycerol 3-phosphate + NAD(+) [RHEA:11092]
  dihydroxyacetone phosphate + NADPH + H(+) => sn-glycerol 3-phosphate + NADP(+) [RHEA:11096]
  Location: Cytoplasm
  Function: Catalyzes the reduction of the glycolytic intermediate dihydroxyacetone phosphate (DHAP) to sn-glycerol 3-phosphate (G3P), the key precursor for phospholipid synthesis.
  Evidence for the pathway: by sequence model
